Kinase: Fgfr1 (fibroblast growth factor receptor 1)
Species: Mus musculus
Database: PhosphoSitePlus kinase-substrate dataset
Notation: residue and position, then seven residues on each side, with modifiable residues in lower case

Substrates (4):
- Pkm (pyruvate kinase, muscle): Y105 FAsDPILyRPVAVAL in PK (in vivo and in vitro, human kinase)
- Nlgn1 (neuroligin 1): Y782 RTACPPDyTLAMRRS (in vivo); Y782 RTACPPDyTLAMRRS (in vitro, human kinase)
- Nde1 (nudE neurodevelopment protein 1): Y279 ASCRNFMyDQsPsRT in NUDE_C (in vivo, human kinase); Y90 EMQHSEGyRQISALE (in vivo, human kinase)
- Zdhhc3 (zinc finger, DHHC domain containing 3): Y18 DIERKPEyLQPEKCA (in vivo, human kinase)
